# Transmembrane O-mannosyltransferase targeting cadherins
Organism: Homo sapiens
Source: HGNC, mainclass

Members (4):
1. TMTC1, TMTC2, TMTC3, TMTC4